Organism: Homo sapiens

Steps in order:

1. Binding
NGF [extracellular] + TRK [integral component of plasma membrane] → NGF:TRK [plasma membrane]
Where:
  NGF: any of NGF
  TRK: any of NTRK1
  NGF:TRK = complex of TRK, NGF
References, PMID: 11399424
Followed by: step 2

2. Binding
NGF:TRK + NGF:TRK → NGF:TRK dimer
Compartment: plasma membrane
Where:
  NGF:TRK dimer = complex of NGF:TRK, NGF:TRK
References, PMID: 11399424
Followed by: step 3

3. Autophosphorylation
TRK → TRK_p {phosphorylated at 785, phosphorylated at 490}
Compartment: integral component of plasma membrane
Where:
  TRK_p: any of NTRK1
References, PMID: 11399424
Followed by: step 4, step 6, step 10

4. Binding
NGF:TRK_p {form 1} [plasma membrane] + Shc [extrinsic component of cytoplasmic side of plasma membrane] → (NGF:TRK_p):Shc [plasma membrane]
Where:
  NGF:TRK_p {form 1} = complex of TRK_p {phosphorylated at 785, phosphorylated at 490}, NGF
  Shc: any of SHC3, SHC1, SHC2
  (NGF:TRK_p):Shc = complex of NGF:TRK_p {form 2}, Shc
  NGF:TRK_p {form 2} = complex of NGF, TRK_p {phosphorylated at 785, phosphorylated at 675, phosphorylated at 674, phosphorylated at 670, phosphorylated at 490}
References, PMID: 11399424
Followed by: step 5

5. Phosphorylation
Shc → Shc_p {phosphorylated}
Compartment: extrinsic component of cytoplasmic side of plasma membrane
Enzyme or catalyst: TRK_p {phosphorylated at 785, phosphorylated at 490} [integral component of plasma membrane]
Where:
  Shc_p: any of SHC3, SHC1, SHC2
References, PMID: 11399424
Followed by: step 11

6. Binding
NGF:TRK_p {form 3} [plasma membrane] + PLC gamma1 [extrinsic component of cytoplasmic side of plasma membrane] → PLC gamma:(NGF:TRK_p) [plasma membrane]
Where:
  NGF:TRK_p {form 3} = complex of NGF, TRK_p {phosphorylated at 490, phosphorylated at 785}
  PLC gamma1: any of PLCG1
  PLC gamma:(NGF:TRK_p) = complex of PLC gamma1, NGF:TRK_p {form 2}
References, PMID: 11399424
Followed by: step 7

7. Hydrolysis
PIP2 → DAG + IP3
Compartment: extrinsic component of cytoplasmic side of plasma membrane
Enzyme or catalyst: PLC gamma1
Where:
  PIP2 = 1-phosphatidyl-1D-myo-inositol 4,5-bisphosphate
  DAG = diglyceride
  IP3 = 1D-myo-inositol 1,4,5-trisphosphate
References, PMID: 11399424, 14641020
Followed by: step 8

8. Binding
PKC delta + DAG → DAG:PKC delta
Compartment: extrinsic component of cytoplasmic side of plasma membrane
Where:
  PKC delta: any of PRKCD
  DAG:PKC delta = complex of DAG, PKC delta
References, PMID: 17384583, 11399424, 10330161, 10506570, 15282562

9. Binding
Sos + Grb2 → Grb2:Sos {form 1}
Compartment: cytosol
Where:
  Sos: family of Homo sapiens SOS1, SOS2; Caenorhabditis elegans sos-1; Drosophila melanogaster Sos
  Grb2: family of Homo sapiens GRB2; Caenorhabditis elegans sem-5; Drosophila melanogaster drk; Mus musculus Grb2; Xenopus laevis grb2.L
  Grb2:Sos {form 1} = complex of Grb2, Sos
Followed by: step 10

10. Binding
NGF:TRK_p {form 1} [plasma membrane] + Grb2:Sos {form 1} [cytosol] → (NGF:TRK_p):(Grb2:Sos) [plasma membrane]
Where:
  (NGF:TRK_p):(Grb2:Sos) = complex of NGF:TRK_p {form 1}, Grb2:Sos {form 1}
References, PMID: 11399424
Followed by: step 11

11. Binding
Grb2:Sos {form 1} + Shc_p {phosphorylated} → Shc_p:(Grb2:Sos)
Compartment: extrinsic component of cytoplasmic side of plasma membrane
Where:
  Shc_p:(Grb2:Sos) = complex of Shc_p {phosphorylated}, Grb2:Sos {form 1}
References, PMID: 11399424
Followed by: step 12

12. Binding
Ras + Sos → Sos:RAS
Compartment: extrinsic component of cytoplasmic side of plasma membrane
Where:
  Ras: family of Homo sapiens KRAS, HRAS, NRAS; Caenorhabditis elegans let-60; Drosophila melanogaster Ras85D
  Sos:RAS = complex of Ras, Sos
References, PMID: 11399424
Followed by: step 13

13. Gdp-gtp exchange
Ras:GDP {form 1} → Ras:GTP {form 1}
Compartment: extrinsic component of cytoplasmic side of plasma membrane
Regulated by: Sos
Where:
  Ras:GDP {form 1} = complex of Ras, GDP
  Ras:GTP {form 1} = complex of GTP, Ras
References, PMID: 11399424
Followed by: step 14

14. Activation
Raf → Raf_act
Compartment: cytosol
Regulated by: Ras:GTP {form 1} [extrinsic component of cytoplasmic side of plasma membrane]
Where:
  Raf: family of Homo sapiens RAF1, BRAF, ARAF; Caenorhabditis elegans lin-45; Drosophila melanogaster Raf
  Raf_act: family of Homo sapiens RAF1, BRAF, ARAF; Caenorhabditis elegans lin-45; Drosophila melanogaster Raf
References, PMID: 11399424

Genes (sub-pathways included) (21): ARAF, BRAF, ELK1, GRB2, HRAS, KRAS, MAP2K1, MAP2K2, MAPK1, MAPK3, NGF, NRAS, NTRK1, PLCG1, PRKCD, RAF1, SHC1, SHC2, SHC3, SOS1, SOS2
Caenorhabditis elegans genes: let-60, lin-45, mek-2, mpk-1, sem-5, sos-1
Drosophila melanogaster genes: Dsor1, Raf, Ras85D, Sos, drk, rl
Mus musculus genes: Grb2
Xenopus laevis genes: grb2.L

Pathway: NGF signaling pathway ( NGF signaling pathway )
INOH (Pathway Commons 12) MI0029697; GO: neurotrophin TRK receptor signaling pathway (GO:0048011)

Sub-pathways:
- ERK cascade ( NGF signaling pathway )

References, PMID: 11399424